Organism: Homo sapiens
Source: CORUM
Cell line: HEK293 cells
Purification: coimmunoprecipitation; western blot
Reference: PMID 22450047

Subunits (3):
- APP (amyloid beta precursor protein): Amyloid-beta precursor protein
- GRIN1 (glutamate ionotropic receptor NMDA type subunit 1): Glutamate receptor ionotropic, NMDA 1
- GRIN2A (glutamate ionotropic receptor NMDA type subunit 2A): Glutamate receptor ionotropic, NMDA 2A

Complex: APP695-GRIN1-GRIN2A complex
The interactions and surface trafficking of NR1-1a/NR2A and NR1-1a/NR2B NMDA receptor subtypes with three APP mutations linked to familial Alzheimer's disease, APP695(Indiana), APP695(London) and APP695(Swedish) were investigated. Each APP mutant co-precipitated with NR1-1a/NR2A and NR1-1a/NR2B receptors following co-expression in mammalian cells. The co-association is mediated via the NR1-1a subunit and occurs in the endoplasmic reticulum (PMID: 19811606, 22450047).
Synonyms: APP695-NR1-NR2A complex
Functions: NMDA glutamate receptor activity; endoplasmic reticulum
Disease: APP is involved in Alzheimer's disease.
Drugs: Aducanumab reduced brain amyloid-beta plaques in a time- and dose-dependent manner and a slowed decline in cognition in the high-dose treated group. It has been the first drug targeting the AD pathologic hallmark and has effectively reduced the clinical progression of the disease, however, was only effective in the mild or early stages of AD (PMID: 36775284). Both memantine and ketamine inhibit NMDARs by occupying the NMDAR's ion channel and occluding current flow. Both drugs are open channel blockers: when the channel is closed, the drugs have little or no ability to enter an unblocked channel or to unbind after blocking the channel. Both drugs exhibit voltage dependence, entering the channel more quickly, leaving the channel more slowly, and inhibiting more effectively as a cell's membrane potential is hyperpolarized (PMID: 25462293).
